PHD finger protein MS1/MMD1
KEGG ortholog K26271
Symbol: MS1, MMD1

Functional classification
* KEGG Orthology (KO) > Brite Hierarchies > Protein families: genetic information processing > Transcription factors
* Transcription factors > Eukaryotic type > Zinc finger > Other zinc fingers

Genes in model organisms
* Arabidopsis thaliana (thale cress): AT1G33420, MMD1, AT2G01810, AT2G07714, MS1
* Oryza sativa japonica (Japanese rice): 4325087, 4333910, OsJ_29577, 4350143

References
* Yang X et al. The Arabidopsis MALE MEIOCYTE DEATH1 gene encodes a PHD-finger protein that is required for male meiosis. Plant Cell 15:1281-95 (2003) PMID:12782723
* Wilson ZA et al. The Arabidopsis MALE STERILITY1 (MS1) gene is a transcriptional regulator of male gametogenesis, with homology to the PHD-finger family of transcription factors. Plant J 28:27-39 (2001) PMID:11696184
